MNXR152540: UDP-glucose:thiohydroximate S-beta-D-glucosyltransferase

Reaction: UDP + desulfo-Glucosinolate = UDP-alpha-D-glucose + thiohydroximic acid
Not balanced or not checked.
Compounds:
- UDP (MNXM1102128; chebi:58223), C9H11N2O12P2, charge -3, SMILES O=C1C=CN([C@@H]2O[C@H](COP(=O)([O-])OP(=O)([O-])[O-])[C@@H](O)[C@H]2O)C(=O)N1
- desulfo-Glucosinolate (MNXM739882; chebi:80991), C7H12NO6S*, charge 0, SMILES [*]/C(=N/O)S[C@@H]1O[C@H](CO)[C@@H](O)[C@H](O)[C@H]1O
- UDP-alpha-D-glucose (MNXM1364019; chebi:58885), C15H22N2O17P2, charge -2, SMILES O=C1C=CN([C@@H]2O[C@H](COP(=O)([O-])OP(=O)([O-])O[C@H]3O[C@H](CO)[C@@H](O)[C@H](O)[C@H]3O)[C@@H](O)[C@H]2O)C(=O)N1
- thiohydroximic acid (MNXM7803; chebi:80992), CH2NOS*, charge 0, SMILES [*]C(S)=NO
EC numbers: 2.4.1.195 (N-hydroxythioamide S-beta-glucosyltransferase)

The same reaction in each source database:
- KEGG R08687 (UDP-glucose:thiohydroximate S-beta-D-glucosyltransferase): Thiohydroximic acid + UDP-glucose <=> desulfo-Glucosinolate + UDP
- ModelSEED rxn14355 (UDP-glucose:thiohydroximate S-beta-D-glucosyltransferase; R08687): UDP-glucose + H+ + Thiohydroximate = UDP + Desulfoglucosinolate
